One subsystem of Zhuang2011 - Ecoli FBA with membrane economics (BioModels MODEL1105030000), a genome-scale metabolic model of Escherichia coli: 13 reactions and 22 genes.

1. fumarate reductase, EC 1.3.99.1
   2-Demethylmenaquinol-8 + Fumarate -> 2-Demethylmenaquinone-8 + Succinate  (cytoplasm)
   Genes: frdD and frdC and frdB and frdA

2. succinyl CoA synthetase ADP forming, EC 6.2.1.5
   ATP + Coenzyme-A + Succinate <-> ADP + Phosphate + Succinyl-CoA  (cytoplasm)
   Genes: sucC and sucD

3. fumarase, EC 4.2.1.2
   Fumarate + H2O <-> L-Malate  (cytoplasm)
   Genes: fumA or fumB or fumC

4. malate dehydrogenase, EC 1.1.1.299, 1.1.1.37
   L-Malate + Nicotinamide-adenine-dinucleotide <-> H + Nicotinamide-adenine-dinucleotide--reduced + Oxaloacetate  (cytoplasm)
   Genes: mdh

5. citrate synthase, EC 2.3.3.1, 2.3.3.16, 2.3.3.3
   Acetyl-CoA + H2O + Oxaloacetate -> Citrate + Coenzyme-A + H  (cytoplasm)
   Genes: gltA

6. aconitase half reaction A Citrate hydro lyase, EC 4.2.1.3
   Citrate <-> cis-Aconitate + H2O  (cytoplasm)
   Genes: acnB or acnA

7. aconitase half reaction B Isocitrate hydro lyase, EC 4.2.1.3
   cis-Aconitate + H2O <-> Isocitrate  (cytoplasm)
   Genes: acnB or acnA

8. isocitrate dehydrogenase NADP, EC 1.1.1.42
   Isocitrate + Nicotinamide-adenine-dinucleotide-phosphate <-> 2-Oxoglutarate + CO2 + Nicotinamide-adenine-dinucleotide-phosphate--reduced  (cytoplasm)
   Genes: icd

9. 2 Oxogluterate dehydrogenase, EC 1.2.1.52, 1.2.4.2, 1.8.1.4
   2-Oxoglutarate + Coenzyme-A + Nicotinamide-adenine-dinucleotide -> CO2 + Nicotinamide-adenine-dinucleotide--reduced + Succinyl-CoA  (cytoplasm)
   Genes: lpd and sucA and sucB

10. Citrate lyase, EC 4.1.3.6
   Citrate -> Acetate + Oxaloacetate  (cytoplasm)
   Genes: (citF and citE and citD) and citX

11. Malate dehydrogenase ubiquinone 8 as acceptor
   L-Malate + Ubiquinone-8 -> Oxaloacetate + Ubiquinol-8  (cytoplasm)
   Genes: mqo

12. Malate dehydrogenase menaquinone 8 as acceptor
   L-Malate + Menaquinone-8 -> Menaquinol-8 + Oxaloacetate  (cytoplasm)
   Genes: mqo

13. fumarate reductase
   Fumarate + Menaquinol-8 -> Menaquinone-8 + Succinate  (cytoplasm)
   Genes: frdD and frdC and frdB and frdA

Genes: acnB, acnA, lpd, sucA, sucB, citF, citE, citD, citX, gltA, frdD, frdC, frdB, frdA, fumA, fumB, fumC, icd, mdh, mqo, sucC, sucD

Subsystem: Citric Acid Cycle